Myotubularin (gene MTM1, UniProt Q9Z2C5, HMDBP14043); also called Phosphatidylinositol-3,5-bisphosphate 3-phosphatase, Phosphatidylinositol-3-phosphate phosphatase

Organism: Mus musculus
EC: 3.1.3.95
Specific function: Lipid phosphatase which dephosphorylates phosphatidylinositol 3-monophosphate (PI3P) and phosphatidylinositol 3,5-bisphosphate (PI(3,5)P2). Has also been shown to dephosphorylate phosphotyrosine- and phosphoserine-containing peptides. Negatively regulates EGFR degradation through regulation of EGFR trafficking from the late endosome to the lysosome. Plays a role in vacuolar formation and morphology (By similarity). Regulates desmin intermediate filament assembly and architecture. Plays a role in mitochondrial morphology and positioning (PubMed:21135508). Required for skeletal muscle maintenance but not for myogenesis (PubMed:12391329). In skeletal muscles, stabilizes MTMR12 protein levels (PubMed:23818870).
Domains: GRAM (PF02893), Myotub-related (PF06602)

Reactions
1-phosphatidyl-1D-myo-inositol 3-phosphate + Water = 1-phosphatidyl-1D-myo-inositol + Phosphate (experimental data)
reaction R03330 (experimental data)
1-Phosphatidyl-1D-myo-inositol 3-phosphate + Water = 1-Phosphatidyl-D-myo-inositol + Phosphate (experimental data; R03363)
1-Phosphatidyl-1D-myo-inositol 3,4-bisphosphate + Water = 1-Phosphatidyl-1D-myo-inositol 4-phosphate + Phosphate (experimental data; R06875)

Pathways
Inositol phosphate metabolism (map00562); Phosphatidylinositol signaling system (map04070)

Associated metabolites
PI(3,5)P2

Gene Ontology
Biological process: mitochondrion distribution; protein dephosphorylation; mitochondrion morphogenesis; protein transport; negative regulation of protein kinase B signaling cascade; phosphatidylinositol dephosphorylation; muscle cell homeostasis; endosome to lysosome transport; intermediate filament organization; regulation of vacuole organization; negative regulation of TOR signaling cascade; negative regulation of autophagosome assembly; negative regulation of proteasomal ubiquitin-dependent protein catabolic process; positive regulation of skeletal muscle tissue growth
Cellular component: ruffle; filopodium; cytosol; plasma membrane; I band; late endosome; cytoplasm
Molecular function: phosphatidylinositol-3-phosphatase activity; phosphatidylinositol-3,5-bisphosphate 3-phosphatase activity; phosphatidylinositol binding; intermediate filament binding; protein tyrosine phosphatase activity; phosphoprotein phosphatase activity

References
PMID 15489334, PMID 9736772, PMID 21183079, PMID 19468303, PMID 12118066, PMID 12391329, PMID 21135508, PMID 23818870